The Mitochondrial StAR-related Lipid Transfer Protein (StAR) Family (TC 8.A.120)
============================================================

Transporter Classification Database family. Class 8: Accessory Factors Involved in Transport; subclass 8.A: Auxiliary transport proteins.

The Mitochondrial StAR-related lipid transfer protein (StAR) Family

StarD7 is anchored onto the outer mitochondrial membrane through its N-terminal TMS, and the C-terminal START domain may extend into the cytoplasm and shuttle phosphatidyl choline between the ER and the outer mitochondrial membrane at ER-mitochondrion contact sites (Horibata et al. 2017) (see TC# 1.R.1). Therefore, StarD7 facilitates phosphatidylcholine (PC) transfer to mitochondria and is essential for mitochondrial homeostasis. A putative TMS, C-terminal to the mitochondria-targeting signal (MTS) sequence at the N-terminus of StarD7 may play an important role. The mature form of StarD7 is integrated into and/or associated with the outer leaflet of the outer mitochondrial membrane. The precursor form of StarD7 is cleaved between Met(76) and Ala(77), and Ala(77) and Ala(78) in the TMS to produce the mature form (Horibata et al. 2017).

MLN64 (metastatic lymph node 64) and MENTHO (MLN64 N-terminal homologue) are two late-endosomal proteins that share a conserved region of four TMSs with three short intervening loops called the MENTAL domain (MLN64 N-terminal domain) (Alpy and Tomasetto 2006). This domain mediates MLN64 and MENTHO homo- and hetero-interactions, targets both proteins to late endosomes and binds cholesterol in vivo. In addition to the MENTAL domain, MLN64 contains a cholesterol-specific START domain [StAR (steroidogenic acute regulatory protein)-related lipid transfer domain]. The START domain is a protein module of approx. 210 residues that binds lipids, including sterols, and is present in 15 distinct proteins in mammals. They may function in cholesterol transport. The MENTAL domain might serve to maintain cholesterol at the membrane of late endosomes prior to its shuttle to cytoplasmic acceptor(s) through the START domain (Alpy and Tomasetto 2006).

The human metastatic lymph node 64 (MLN64) protein is a 4 TMS protein, where residues 52-170 in this 445 aa protein are transmembrane. The Drosophila melanogaster Start1 protein is a homologous 4 TMS protein where residues 62-183 in this 583 aa protein are transmembrane. Roth et al. 2004 proposed that Start1 is a cholesterol transporter.MLN64 transport to the late endosome is regulated by binding to the 14-3-3 protein (TC# 8.A.98.1.1)via a non-canonical binding site (Liapis et al. 2012). Steroid hormone biosynthesis in mitochondria has been reviewed (Miller 2013).

The two proteins, Start1 and MLN64, are homologous to the vertebrate cholesterol-binding steroid acute regulatory protein (STAR)-related lipid transfer domain (START). MLN64 is somehow involved in cholesterol trafficking and/or steroid synthesis. Roth et al. 2004 suggested that Start1 plays a role in the regulation of ecdysteroid synthesis, and expression of Start1 depends on ecdysone. These authors suggested that Start1 is a cholesterol transporter since ecdysteroid is synthesized from cholesterol. Another group, Kennedy et al. 2014 showed that MLN64, mediates endosomal cholesterol transport to mitochondria.

START domains are ~210 aa lipid binding domains implicated in intracellular lipid transport, lipid metabolism and cell signaling (Soccio and Breslow 2003). The human and mouse genomes have 15 genes encoding START domains. The x-ray structures of three such proteins have been solved (see Soccio and Breslow 2003 for a review). The membrane specificity of the human cholesterol transfer protein STARD4 has been deefined (Talandashti et al. 2024). Targeting STARD4/EGFR axis inhibits growth and overcomes lenvatinib resistance in hepatocellular carcinoma in humans (Liu et al. 2025).